Text mining of the figure suggests these Homo sapiens genes: JAK1, JAK2, JAK3, TYK2, PIK3CA, PIK3CB, PIK3CD, PIK3CG, PIK3R3, PIK3R4, PIK3R5, PIK3R6, PIK3R1, PIK3R2, AKT1, AKT2, AKT3, XIAP

Caption: Leptin/Ob-Rb binding results in insulin receptor substrate (IRS) phosphorylation, which in turn activates PI3K/AKT pathway through the association of IRS with the regulatory subunit p85 of AKT. Activated AKT in turn phosphorylates XIAP (a member of antiapoptotic proteins) thus inhibiting its degradation, which leads to decreased caspase-3 activity and decreased apoptosis; PI3K: phosphoinositide-3-kinase; AKT: protein kinase B; XIAP: X-linked inhibitor of apoptosis protein; Bcl: base class library (adapted from Uddin S et al. Role of leptin and its receptor in the pathogenesis of thyroid cancer. Int J Clin Exp Pathol 2011;4:637-43)
Paper: Leptin and cancer: Pathogenesis and modulation. Deep Dutta, et al. Indian J Endocrinol Metab. 2012 Dec;16(Suppl 3):S596-S600. PMC3602989, F1
Pathway figure: Leptin/Ob-Rb binding results in insulin receptor substrate (IRS) phosphorylation, which in turn activates PI3K/AKT pathway through the association of IRS with the regulatory subunit p85 of AKT
